A drug

## Properties
  Component: Prunus mume fruit, Zanthoxylum fruit, Areca, Immature orange, Saussurea root, Amomum seed, Cyperus rhizome, Cinnamon bark, Toosendan fruit, Magnolia bark, Glycyrrhiza, Processed ginger

## Efficacy
  Ascaricide

This drug is Shobaito.
KEGG drug D09118

## Classification
  Risk category of Japanese OTC drugs > Second-class OTC drugs > TCM formulas > Shobaito
  Traditional Chinese Medicine in Japan > Formulas > Other formulas > Anthelmintic formulas

## Cross-references
  PubChem: 96025798
